Automatic matches of the figure's words to Homo sapiens gene names (unchecked): CDK9, SGK3, CTNNB1, CCND1, GSK3B
Automatic matches of the figure's words to Mus musculus gene names (unchecked): Cdk9, Sgk3, Ctnnb1, Ccnd1, Gsk3b

Caption: Research pattern diagram. Model depicting CDK9 binds to SGK3 and activates SGK3 and its downstream GSK-3β/β-catenin/cyclin D1 pathways to regulate the CM cycle activity, promoting CM proliferation and myocardial regeneration (CMs indicate cardiomyocytes).
Paper: CDK9 binds and activates SGK3 to promote cardiac repair after injury via the GSK-3β/β-catenin pathway. Jiateng Sun, et al. Front Cardiovasc Med. 2022;9:970745. PMC9445272, F8
Pathway figure: CDK9 binds and activates SGK3 to promote cardiac repair after injury via the GSK-3B/Beta-catenin pathway
